A KEGG ortholog group

## Pathways
* Cell cycle - yeast (map04111)

## Functional classification
* KEGG Orthology (KO) > Brite Hierarchies > Protein families: genetic information processing > Chromosome and associated proteins
* Chromosome and associated proteins > Eukaryotic type > Chromosome condensation proteins > Condensin I

This ortholog is condensin complex subunit 3.
KEGG ortholog K06678
Symbol: YCG1, CAPG

## Genes in model organisms
* Homo sapiens (human): NCAPG
* Mus musculus (house mouse): Ncapg
* Drosophila melanogaster (fruit fly): Cap-G
* Caenorhabditis elegans (nematode): C30G12.6
* Saccharomyces cerevisiae (budding yeast): YCG1
* Arabidopsis thaliana (thale cress): EMB2656
* Rattus norvegicus (rat): Ncapg
* Danio rerio (zebrafish): ncapg
* Schizosaccharomyces pombe (fission yeast): cnd3
* Oryza sativa japonica (Japanese rice): 9269856

## References
* Kimura K et al. Chromosome condensation by a human condensin complex in Xenopus egg extracts. J Biol Chem 276:5417-20 (2001) doi:10.1074/jbc.C000873200
